Organism: Yersinia pseudotuberculosis serotype O:1b (strain IP 31758)

Sub-pathway: (S)-tetrahydrodipicolinate from L-aspartate
Step 3 of 4: 4-hydroxy-tetrahydrodipicolinate synthase, gene dapA (YpsIP31758_1247), UniProt A7FG49, EC 4.3.3.7
  L-aspartate 4-semialdehyde + pyruvate = (2S,4S)-4-hydroxy-2,3,4,5-tetrahydrodipicolinate + H2O + H(+) [RHEA:34171]
  Location: Cytoplasm
  Evidence for the pathway: by sequence model
Step 4 of 4: 4-hydroxy-tetrahydrodipicolinate reductase, gene dapB (YpsIP31758_3455), UniProt A7FMD2, EC 1.17.1.8
  (S)-2,3,4,5-tetrahydrodipicolinate + NAD(+) + H2O = (2S,4S)-4-hydroxy-2,3,4,5-tetrahydrodipicolinate + NADH + H(+) [RHEA:35323]
  (S)-2,3,4,5-tetrahydrodipicolinate + NADP(+) + H2O = (2S,4S)-4-hydroxy-2,3,4,5-tetrahydrodipicolinate + NADPH + H(+) [RHEA:35331]
  Location: Cytoplasm
  Function: Catalyzes the conversion of 4-hydroxy-tetrahydrodipicolinate (HTPA) to tetrahydrodipicolinate.
  Evidence for the pathway: by sequence model

Sub-pathway: LL-2,6-diaminopimelate from (S)-tetrahydrodipicolinate (succinylase route)
Step 1 of 3: 2,3,4,5-tetrahydropyridine-2,6-dicarboxylate N-succinyltransferase, gene dapD (YpsIP31758_1010), UniProt A7FFG6, EC 2.3.1.117
  (S)-2,3,4,5-tetrahydrodipicolinate + succinyl-CoA + H2O = (S)-2-succinylamino-6-oxoheptanedioate + CoA [RHEA:17325]
  Location: Cytoplasm
  Evidence for the pathway: by sequence model
Step 3 of 3: Succinyl-diaminopimelate desuccinylase, gene dapE (YpsIP31758_1255), UniProt A7FG57, EC 3.5.1.18
  N-succinyl-(2S,6S)-2,6-diaminopimelate + H2O = (2S,6S)-2,6-diaminopimelate + succinate [RHEA:22608]
  Cofactors: Zn(2+), Co(2+)
  Function: Catalyzes the hydrolysis of N-succinyl-L,L-diaminopimelic acid (SDAP), forming succinate and LL-2,6-diaminopimelate (DAP), an intermediate involved in the bacterial biosynthesis of lysine and meso-diaminopimelic acid, an essential component of bacterial cell walls.
  Evidence for the pathway: by sequence model

Sub-pathway: DL-2,6-diaminopimelate from LL-2,6-diaminopimelate
Step 1 of 1: Diaminopimelate epimerase, gene dapF (YpsIP31758_0205), UniProt A7FD74, EC 5.1.1.7
  (2S,6S)-2,6-diaminopimelate = meso-2,6-diaminopimelate [RHEA:15393]
  Location: Cytoplasm
  Evidence for the pathway: by sequence model

Pathway: L-lysine biosynthesis via DAP pathway (amino-acid biosynthesis) in Yersinia pseudotuberculosis serotype O:1b (strain IP 31758).
